Reaction: pyruvate (MNXM23) + a thiol (MNXM54) + NH4(+) (MNXM729302) = an S-alkyl-L-cysteine (MNXM726956) + H2O (WATER)
Not balanced or not checked.
Compounds:
- pyruvate (MNXM23; chebi:15361), C3H3O3, charge -1, SMILES CC(=O)C(=O)[O-]
- a thiol (MNXM54; chebi:29256), H4S*, charge 0, SMILES [H]S[*]([H])([H])[H]
- NH4(+) (MNXM729302; chebi:28938), H4N, charge 1, SMILES [H][N+]([H])([H])[H]
- an S-alkyl-L-cysteine (MNXM726956; metacycM:S-Alkyl-L-Cysteines), C3H6NO2S*, charge 0, SMILES [*]SC[C@H]([NH3+])C(=O)[O-]
- H2O (WATER; mnx:WATER), H2O, charge 0, SMILES [H]O[H]

The same reaction in each source database:
- MetaCyc: an L-cysteine-S-conjugate + H2O => a thiol + pyruvate + ammonium

Names: cysteine-S-conjugate beta-lyase
EC numbers: 4.4.1.13 (cysteine-S-conjugate beta-lyase)
Source identifiers: MetaCyc RXN-6763
MetaNetX MNXR121876
